Abra (actin-binding Rho activating protein)
Rattus norvegicus, PhosphoSitePlus regulatory sites

Protein type: Actin-binding; Contractile; Transcription, coactivator/corepressor
UniProt: Q8K4K7

Modified sites with a known effect (1):
- T62 phosphorylation: ATQDLPHtPKEPGPR | process: transcription, induced | PMID 30210579
